# Endocrine and other factor-regulated calcium reabsorption
KEGG reference pathway map04961
Class: Organismal Systems > Excretory system

Calcium (Ca2+) is essential for numerous physiological functions including intracellular signalling processes, neuronal excitability, muscle contraction and bone formation. Therefore, its homeostasis is finely maintained through the coordination of intestinal absorption, renal reabsorption, and bone resorption. In kidney, the late part of the distal convoluted tubule (DCT) and the connecting tubule (CNT) are the site of active Ca2+ transport and precisely regulate Ca2+ reabsorption. Following Ca2+ entry through TRPV5, Ca2+ bound to calbindin-D28K diffuses to the basolateral side, where it is extruded into the blood compartment through NCX1 and to a lesser extent PMCA1b. In the urinary compartment, both klotho and tissue kallikrein (TK) increase the apical abundance of TRPV5. In the blood compartment, PTH, 1,25(OH)2D3 and estrogen increase the transcription and protein expression of the luminal Ca2+ channels, calbindins, and the extrusion systems.

Interactions and regulation:
* PTH activates PTH1R.
* PTH1R activates GNAS.
* GNAS activates ADCY6/ADCY9.
* ADCY6/ADCY9 activates 3',5'-Cyclic AMP.
* 3',5'-Cyclic AMP activates PKA.
* PKA activates TRPV5 by phosphorylation.
* Calcitriol binds VDR.
* VDR induces expression of TRPV5, CALB1 and SLC8A.
* Estradiol-17beta binds ESR1.
* ESR1 induces expression of TRPV5, CALB1, ATP2B and SLC8A.
* RAB11A binds TRPV5.
* TRPV5 binds RAB11A.
* KL activates ATP1A/ATP1B/FXYD2.
* ATP1A/ATP1B/FXYD2 indirectly activates SLC8A.
* KLK1_2 activates BDKRB2.
* BDKRB2 activates GNAQ.
* GNAQ activates PLCB.
* PLCB activates Diacylglycerol.
* Diacylglycerol activates PRKCA/PRKCB/PRKCG.
* PRKCA/PRKCB/PRKCG activates TRPV5 by phosphorylation.
* KL activates TRPV5.
* Calcium cation binds CALB1.
* Calcium cation dissociates from CALB1.

Orthologs on the map:
* tissue kallikrein (KLK1_2, K01325) [EC 3.4.21.35]: human KLK1, KLK2
* dynamin 1/3 (DNM1_3, K01528) [EC 3.6.5.5]: human DNM1, DNM2, DNM3
* sodium/potassium-transporting ATPase subunit gamma (FXYD domain-containing ion transport regulator 2) (FXYD2, ATP1G1, K01538): human FXYD2
* sodium/potassium-transporting ATPase subunit alpha (ATP1A, K01539) [EC 7.2.2.13]: human ATP1A1, ATP1A2, ATP1A3, ATP1A4
* sodium/potassium-transporting ATPase subunit beta (ATP1B, CD298, K01540): human ATP1B4, ATP1B1, ATP1B2, ATP1B3
* classical protein kinase C alpha type (PRKCA, K02677) [EC 2.7.11.13]: human PRKCA, PRKCB, PRKCG; budding yeast PKC1
* bradykinin receptor B2 (BDKRB2, K03916): human BDKRB2
* protein kinase A (PKA, K04345) [EC 2.7.11.11]: human PRKACA, PRKACB, PRKACG, PRKX; budding yeast TPK1, TPK3, TPK2
* parathyroid hormone receptor 1 (PTH1R, PTHR1, K04585): human PTH1R
* guanine nucleotide-binding protein G(s) subunit alpha (GNAS, K04632): human GNAS
* guanine nucleotide-binding protein G(q) subunit alpha (GNAQ, K04634): human GNAQ
* clathrin light chain A (CLTA, LCA, K04644): human CLTA
* clathrin light chain B (CLTB, LCB, K04645): human CLTB
* clathrin heavy chain (CLTC, K04646): human CLTC, CLTCL1; budding yeast CHC1
* transient receptor potential cation channel subfamily V member 5 (TRPV5, K04974): human TRPV5
* parathyroid hormone (PTH, K05261): human PTH
* solute carrier family 8 (sodium/calcium exchanger) (SLC8A, NCX, K05849): human SLC8A2, SLC8A1, SLC8A3
* P-type Ca2+ transporter type 2B (ATP2B, K05850) [EC 7.2.2.10]: human ATP2B1, ATP2B2, ATP2B3, ATP2B4
* phosphatidylinositol phospholipase C, beta (PLCB, K05858) [EC 3.1.4.11]: human PLCB1, PLCB2, PLCB3, PLCB4
* Ras-related protein Rab-11A (RAB11A, K07904): human RAB11A
* adenylate cyclase 6 (ADCY6, K08046) [EC 4.6.1.1]: human ADCY6
* adenylate cyclase 9 (ADCY9, K08049) [EC 4.6.1.1]: human ADCY9
* vitamin D3 receptor (VDR, NR1I1, K08539): human VDR
* estrogen receptor alpha (ESR1, NR3A1, K08550): human ESR1
* AP-2 complex subunit alpha (AP2A, K11824): human AP2A1, AP2A2; budding yeast APL3
* AP-2 complex subunit beta-1 (AP2B1, K11825): human AP2B1; budding yeast APL1
* AP-2 complex subunit mu-1 (AP2M1, K11826): human AP2M1; budding yeast APM4
* AP-2 complex subunit sigma-1 (AP2S1, K11827): human AP2S1; budding yeast APS2
* klotho (KL, K14756) [EC 3.2.1.31]: human KL
* calbindin (CALB1, CALB, K14757): human CALB1
* classical protein kinase C beta type (PRKCB, K19662) [EC 2.7.11.13]: human PRKCB
* classical protein kinase C gamma type (PRKCG, K19663) [EC 2.7.11.13]: human PRKCG
* dynamin 2 (DNM2, K23484) [EC 3.6.5.5]: human DNM2

Compounds:
* Calcium cation (C00076)
* Diacylglycerol (C00165)
* Potassium cation (C00238)
* 3',5'-Cyclic AMP (C00575)
* Estradiol-17beta (C00951)
* D-myo-Inositol 1,4,5-trisphosphate (C01245)
* Sodium cation (C01330)
* Calcitriol (C01673)

Network elements (human):
* PTH-PTH1R-PKA signaling pathway (N00288)

Related pathways:
* Endocytosis (map04144)
* Tight junction (map04530)

References:
* Boros S et al. Active Ca(2+) reabsorption in the connecting tubule. Pflugers Arch 458:99-109 (2009) doi:10.1007/s00424-008-0602-6
* Lambers TT et al. Coordinated control of renal Ca2+ handling. Kidney Int 69:650-4 (2006) doi:10.1038/sj.ki.5000169
* de Groot T et al. TRPV5: an ingeniously controlled calcium channel. Kidney Int 74:1241-6 (2008) doi:10.1038/ki.2008.320
* Markadieu N et al. The renal connecting tubule: Resolved and unresolved issues in Ca(2+) transport. Int J Biochem Cell Biol 43:1-4 (2011) doi:10.1016/j.biocel.2010.10.006
* Hoenderop JG et al. Calcium absorption across epithelia. Physiol Rev 85:373-422 (2005) doi:10.1152/physrev.00003.2004
* van Abel M et al. The epithelial calcium channels TRPV5 and TRPV6: regulation and implications for disease. Naunyn Schmiedebergs Arch Pharmacol 371:295-306 (2005) doi:10.1007/s00210-005-1021-2
* Nijenhuis T et al. TRPV5 and TRPV6 in Ca(2+) (re)absorption: regulating Ca(2+) entry at the gate. Pflugers Arch 451:181-92 (2005) doi:10.1007/s00424-005-1430-6
* Hoenderop JG et al. Epithelial calcium channels: from identification to function and regulation. Pflugers Arch 446:304-8 (2003) doi:10.1007/s00424-003-1045-8
* Gkika D et al. Tissue kallikrein stimulates Ca(2+) reabsorption via PKC-dependent plasma membrane accumulation of TRPV5. EMBO J 25:4707-16 (2006) doi:10.1038/sj.emboj.7601357
* Schoeber JP et al. Concerted action of associated proteins in the regulation of TRPV5 and TRPV6. Biochem Soc Trans 35:115-9 (2007) doi:10.1042/BST0350115
* Renkema KY et al. Calcium and phosphate homeostasis: concerted interplay of new regulators. Ann Med 40:82-91 (2008) doi:10.1080/07853890701689645
* de Groot T et al. Parathyroid hormone activates TRPV5 via PKA-dependent phosphorylation. J Am Soc Nephrol 20:1693-704 (2009) doi:10.1681/ASN.2008080873
* PubMed ids linked to this entry: 12684797, 15618484, 15747113, 16044309, 16518325, 17006539, 17233615, 18293139, 18596722, 18989697, 19423690, 20969972
